MNXR150069: lipoate--protein ligase

Reaction: AMP (MNXM728294) + Protein N6-(lipoyl)lysine (MNXM741251) = (R)-lipoyl-5'-AMP (MNXM732889) + [Lipoyl-carrier protein]-L-lysine (MNXM91491)
Not balanced or not checked.
EC numbers: 6.3.1.20 (lipoate--protein ligase)

The same reaction in each source database:
- KEGG R07771: Lipoyl-AMP + [Lipoyl-carrier protein]-L-lysine <=> Protein N6-(lipoyl)lysine + AMP
